MAGI2: innate immunity interactions
Curated in InnateDB. Organism: Homo sapiens.

- MAGI2 interacts with EGR1 (physical association; MAGI2 dna). chromatin immunoprecipitation assay, prostate cancer cell line, PMID 19032775